mta regulon
Bacillus subtilis 168, CoryneRegNet 7

Regulator gene: BSU_36600, transcriptional regulator regulating efflux transporters synthesis (Fur-independent bacillibactin export)

Targets (4):
Operon starting at BSU_26590
  - blt (BSU_26590), efflux transporter (promiscuous, acetylated polyamines efflux): site GACTATACGGTAACCATATACC, experimental (DBTBS), PMID 10200972
Operon starting at BSU_24000
  - bmr (BSU_24010), multidrug-efflux transporter: site GACTCTCCCCTAGGAGGAGGTC, experimental (DBTBS), PMID 10200972
- mta (BSU_36600), transcriptional regulator regulating efflux transporters synthesis (Fur-independent bacillibactin export): site GACCCTAACGTTGCGTGATTGTT, experimental (DBTBS), PMID 10200972
- ydfK (BSU_05450), putative integral inner membrane protein: experimental (DBTBS), PMID 10200972
